SNARE complex (STX4, SNAP23)

Organism: Homo sapiens

Subunits:
Synaptosomal-associated protein 23 (SNAP23, UniProt O00161). Essential component of the high affinity receptor for the general membrane fusion machinery and an important regulator of transport vesicle docking and fusion.
Syntaxin-4 (STX4, UniProt Q12846). Plasma membrane t-SNARE that mediates docking of transport vesicles. Necessary for the translocation of SLC2A4 from intracellular vesicles to the plasma membrane. Together with STXB3 and VAMP2, may also play a role in docking/fusion of intracellular GLUT4-containing vesicles with the cell surface in adipocytes (By similarity). May also play a role in docking of synaptic vesicles at presynaptic active zones.